Aars1 (MGI:MGI:2384560)
GO-CAM causal activity model. Organism: Mus musculus.

Annotated activities:
- Aars1 acts causally upstream of or within tRNA aminoacylation for protein translation [PMID 16906134]
- Aars1 acts causally upstream of or within negative regulation of neuron apoptotic process (occurs in cerebellum) [PMID 16906134]
- Aars1 acts causally upstream of or within cerebellar Purkinje cell layer development (results in development of cerebellum) [PMID 16906134]
- Aars1 acts causally upstream of or within tRNA modification [PMID 16906134]
- Aars1 acts causally upstream of or within neuromuscular process [PMID 16906134]
- Aars1 acts causally upstream of or within neuromuscular process controlling balance [PMID 16906134]
- Aars1 has protein binding; input Rabl2; occurs in testis [PMID 23055941]